Curated chemical-gene interactions, Comparative Toxicogenomics Database
Organism: organism not stated

The compound results in increased expression of mRNA:
- EDN1, EDNRA (PMID 15015294)

The compound results in decreased susceptibility to protein:
- INS (PMID 20828608)

Interactions in context:
- 4-(4-(3-adamantan-1-ylureido)cyclohexyloxy)benzoic acid inhibits the reaction [the compound results in increased expression of ADGRE1 protein] (PMID 23611540)
- 4-(4-(3-adamantan-1-ylureido)cyclohexyloxy)benzoic acid inhibits the reaction [the compound results in increased expression of CCL2 protein] (PMID 23611540)
- [AM 1241 binds to and results in increased activity of CNR2 protein] which results in decreased susceptibility to the compound (PMID 18810243)
- benazepril inhibits the reaction [the compound results in increased expression of EDN1 mRNA] (PMID 15015294)
- Drugs, Chinese Herbal inhibits the reaction [the compound results in increased expression of EDN1 mRNA] (PMID 15015294)
- benazepril inhibits the reaction [the compound results in increased expression of EDNRA mRNA] (PMID 15015294)
- Drugs, Chinese Herbal inhibits the reaction [the compound results in increased expression of EDNRA mRNA] (PMID 15015294)
- 4-(4-(3-adamantan-1-ylureido)cyclohexyloxy)benzoic acid inhibits the reaction [the compound results in increased expression of FN1 protein] (PMID 23611540)
- 4-(4-(3-adamantan-1-ylureido)cyclohexyloxy)benzoic acid inhibits the reaction [the compound results in increased expression of IL17A protein] (PMID 23611540)
- [Resveratrol co-treated with INS protein] results in decreased susceptibility to the compound (PMID 20828608)
- 4-(4-(3-adamantan-1-ylureido)cyclohexyloxy)benzoic acid inhibits the reaction [the compound results in increased secretion of NPHS1 protein] (PMID 23611540)
- 4-(4-(3-adamantan-1-ylureido)cyclohexyloxy)benzoic acid inhibits the reaction [the compound results in increased expression of RELA protein] (PMID 23611540)
- 4-(4-(3-adamantan-1-ylureido)cyclohexyloxy)benzoic acid inhibits the reaction [the compound results in increased expression of TGFB1 protein] (PMID 23611540)

Compound: Streptozocin (MeSH D013311)
